Allethrin Promotes Apoptosis and Autophagy Associated with the Oxidative Stress-Related PI3K/AKT/mTOR Signaling Pathway in Developing Rat Ovaries
Allethrin Promotes Apoptosis and Autophagy Associated with the Oxidative Stress-Related PI3K/AKT/mTOR Signaling Pathway in Developing Rat Ovaries. Maroua Jalouli, et al. Int J Mol Sci. 2022 Jun;23(12):6397. PMC9224321, F6

Schematic diagram of the effects of allethrin on ovarian cells, mainly granulosa cells.

Candidate Homo sapiens genes, from OCR of the figure and alias matching: PIK3CA, PIK3CB, PIK3CD, PIK3CG, PIK3R3, PIK3R4, PIK3R5, PIK3R6, PIK3R1, PIK3R2, MTOR, AKT1, AKT2, AKT3, MAP1LC3A
